MNXR187226: reaction in the MetaNetX namespace

Reaction: (6Z,9Z,12Z)-octadecatrienoyl-containing glycerolipid + 2 FERRICYTOCHROME-B5 + 2 H2O = 2 FERROCYTOCHROME-B5 + O2 + Linoleoyl-[glycerolipid]
Not balanced or not checked.
Compounds:
- (6Z,9Z,12Z)-octadecatrienoyl-containing glycerolipid (MNXM11636; chebi:90081), C18H29O*, charge 0, SMILES [*]C(=O)CCCC/C=C\C/C=C\C/C=C\CCCCC
- FERRICYTOCHROME-B5 (MNXM726595; seedM:cpd27029), C34H30FeN4O4*, charge -1, SMILES [*][Fe-]123N4C5=CC6=C(C=C)C(C)=C(C=C7C(C)=C(CCC(=O)[O-])C(=[N+]71)[CH+]C1=C(CCC(=O)[O-])C(C)=C(C=C4C(C=C)=C5C)N12)N63
- H2O (WATER; mnx:WATER), H2O, charge 0, SMILES [H]O[H]
- FERROCYTOCHROME-B5 (MNXM726613; seedM:cpd27031), C34H30FeN4O4*, charge -2, SMILES [*][Fe-2]123N4C5=CC6=C(C=C)C(C)=C(C=C7C(C)=C(CCC(=O)[O-])C(=[N+]71)[CH+]C1=C(CCC(=O)[O-])C(C)=C(C=C4C(C=C)=C5C)N12)N63
- O2 (MNXM735438; chebi:15379), O2, charge 0, SMILES O=O
- Linoleoyl-[glycerolipid] (MNXM8846; keggC:C21529), C18H31O*, charge 0, SMILES [*]C(=O)CCCCCCC/C=C\C/C=C\CCCCC

The same reaction in each source database:
- ModelSEED rxn47027: O2 + 2 H+ + 2 FERROCYTOCHROME-B5 + Linoleoyl-groups = 2 H2O + 2 FERRICYTOCHROME-B5 + Gamma-linolenoyl-groups
